7-cyano-7-deazaguanine biosynthesis in Baumannia cicadellinicola subsp. Homalodisca coagulata

Class: Purine metabolism

Member: 7-cyano-7-deazaguanine synthase, gene queC (BCI_0262), UniProt Q1LTK2, EC 6.3.4.20
  7-carboxy-7-carbaguanine + NH4(+) + 2 ATP => 7-cyano-7-carbaguanine + 2 AMP + 2 diphosphate + 2 H(+) [RHEA:27982]
  7-carboxy-7-carbaguanine + ATP + H(+) => 7-carboxyadenylyl-7-carbaguanine + diphosphate [RHEA:85175]
  7-carboxyadenylyl-7-carbaguanine + NH4(+) => 7-amido-7-carbaguanine + AMP + 2 H(+) [RHEA:85179]
  7-amido-7-carbaguanine + ATP => 7-iminomethyladenylyl-7-carbaguanine + diphosphate [RHEA:85183]
  7-iminomethyladenylyl-7-carbaguanine => 7-cyano-7-carbaguanine + AMP + H(+) [RHEA:85187]
  Cofactors: Zn(2+)
  Function: Catalyzes the ATP-dependent conversion of 7-carboxy-7-deazaguanine (CDG) to 7-cyano-7-deazaguanine (preQ(0)).
  Evidence for the pathway: by sequence model
